Relations of Homo sapiens DNAJB12 in Comparative Toxicogenomics Database, through Pathway Commons

DNAJB12 is affected by Bisphenol B [PMID 34186270]; aflatoxin B1 [PMID 27153756]; amiodarone [PMID 19774075]; aristolochic acid A [PMID 33212167]; benzo[a]pyrene [PMID 27901495]; bisphenol A [PMID 29275510, 31601247, 33376534, 34186270]; butanal [PMID 26079696]; cisplatin [PMID 21858171]; cobalt dichloride [PMID 19376846]; entinostat [PMID 27188386]; piroxicam [PMID 21858171]; titanium dioxide [PMID 34973136]; trichostatin A [PMID 28542535]; valproic acid [PMID 17292431, 17963808, 21427059, 25979313, 29154799, 29501571]; vorinostat [PMID 27188386].